RHEA:76407: Xaa-Pro dipeptidase

Enzyme classification: EC 3.4.13.9, Xaa-Pro dipeptidase
Equation: Xaa-L-Pro dipeptide + H2O = an L-alpha-amino acid + L-proline
Left side:
- Xaa-L-Pro dipeptide [Xaa-L-proline zwitterion]: CHEBI:195196; formula C7H11N2O3R, charge 0; SMILES *[C@H]([NH3+])C(=O)N1CCC[C@H]1C(=O)[O-]
- H2O [water]: CHEBI:15377; formula H2O, charge 0; SMILES O
Right side:
- an L-alpha-amino acid [L-α-amino acid zwitterion]: CHEBI:59869; formula C2H4NO2R, charge 0; SMILES *[C@H]([NH3+])C(=O)[O-]
- L-proline [L-proline zwitterion]: CHEBI:60039; formula C5H9NO2, charge 0; SMILES O=C([O-])[C@@H]1CCC[NH2+]1
Reaction SMILES (left to right): *[C@H]([NH3+])C(=O)N1CCC[C@H]1C(=O)[O-].[H]O[H]>>*[C@H]([NH3+])C(=O)[O-].O=C([O-])[C@@H]1CCC[NH2+]1
Status: approved, chemically balanced.
Gene Ontology function: GO:0102009 proline dipeptidase activity
Cross-references: EcoCyc 3.4.13.9-RXN; MetaCyc 3.4.13.9-RXN

Enzymes curated in Swiss-Prot (118 proteins, 117 organisms):
- Homo sapiens (Human): PEPD, Xaa-Pro dipeptidase (P12955; experimental; PMID:17081196, PMID:35165443)
- Actinobacillus pleuropneumoniae serotype 5b (strain L20): pepQ, Xaa-Pro dipeptidase (A3MYG3; by sequence model)
- Actinobacillus pleuropneumoniae serotype 7 (strain AP76): pepQ, Xaa-Pro dipeptidase (B3GZT0; by sequence model)
- Aeromonas hydrophila subsp. hydrophila (strain ATCC 7966 / DSM 30187 / BCRC 13018 / CCUG 14551 / JCM 1027 / KCTC 2358 / NCIMB 9240 / NCTC 8049): pepQ, Xaa-Pro dipeptidase (A0KEL3; by sequence model)
- Aeromonas salmonicida (strain A449): pepQ, Xaa-Pro dipeptidase (A4STF0; by sequence model)
- Alteromonas sp: pepQ, Xaa-Pro dipeptidase (Q44238)
- Citrobacter koseri (strain ATCC BAA-895 / CDC 4225-83 / SGSC4696): pepQ, Xaa-Pro dipeptidase (A8ACZ6; by sequence model)
- Colwellia psychrerythraea (strain 34H / ATCC BAA-681) (Vibrio psychroerythus): pepQ, Xaa-Pro dipeptidase (Q48AT5; by sequence model)
- Cronobacter sakazakii (strain ATCC BAA-894) (Enterobacter sakazakii): pepQ, Xaa-Pro dipeptidase (A7MQN9; by sequence model)
- Dictyostelium discoideum (Social amoeba): pepd, Xaa-Pro dipeptidase (Q55E60; by similarity)
- Edwardsiella ictaluri (strain 93-146): pepQ, Xaa-Pro dipeptidase (C5BCB6; by sequence model)
- Enterobacter sp. (strain 638): pepQ, Xaa-Pro dipeptidase (A4WFX3; by sequence model)
- Erwinia tasmaniensis (strain DSM 17950 / CFBP 7177 / CIP 109463 / NCPPB 4357 / Et1/99): pepQ, Xaa-Pro dipeptidase (B2VFE3; by sequence model)
- Escherichia coli (strain 55989 / EAEC): pepQ, Xaa-Pro dipeptidase (B7L9A5; by sequence model)
- Escherichia coli (strain ATCC 8739 / DSM 1576 / NBRC 3972 / NCIMB 8545 / WDCM 00012 / Crooks): pepQ, Xaa-Pro dipeptidase (B1IW60; by sequence model)
- Escherichia coli (strain K12 / DH10B): pepQ, Xaa-Pro dipeptidase (B1XAK9; by sequence model)
- Escherichia coli (strain K12 / MC4100 / BW2952): pepQ, Xaa-Pro dipeptidase (C5A021; by sequence model)
- Escherichia coli (strain K12): pepQ, Xaa-Pro dipeptidase (P21165)
- Escherichia coli (strain SE11): pepQ, Xaa-Pro dipeptidase (B6I4I7; by sequence model)
- Escherichia coli (strain SMS-3-5 / SECEC): pepQ, Xaa-Pro dipeptidase (B1LM33; by sequence model)
- Escherichia coli (strain UTI89 / UPEC): pepQ, Xaa-Pro dipeptidase (Q1R465; by sequence model)
- Escherichia coli O127:H6 (strain E2348/69 / EPEC): pepQ, Xaa-Pro dipeptidase (B7UNH5; by sequence model)
- Escherichia coli O139:H28 (strain E24377A / ETEC): pepQ, Xaa-Pro dipeptidase (A7ZU52; by sequence model)
- Escherichia coli O157:H7: pepQ, Xaa-Pro dipeptidase (Q8X8I1; by sequence model)
- Escherichia coli O157:H7 (strain EC4115 / EHEC): pepQ, Xaa-Pro dipeptidase (B5YY94; by sequence model)
- Escherichia coli O17:K52:H18 (strain UMN026 / ExPEC): pepQ, Xaa-Pro dipeptidase (B7NFE8; by sequence model)
- Escherichia coli O1:K1 / APEC: pepQ, Xaa-Pro dipeptidase (A1AI34; by sequence model)
- Escherichia coli O45:K1 (strain S88 / ExPEC): pepQ, Xaa-Pro dipeptidase (B7MHD2; by sequence model)
- Escherichia coli O6:H1 (strain CFT073 / ATCC 700928 / UPEC): pepQ, Xaa-Pro dipeptidase (Q8FBI1; by sequence model)
- Escherichia coli O6:K15:H31 (strain 536 / UPEC): pepQ, Xaa-Pro dipeptidase (Q0TAK9; by sequence model)
- Escherichia coli O7:K1 (strain IAI39 / ExPEC): pepQ, Xaa-Pro dipeptidase (B7NV19; by sequence model)
- Escherichia coli O8 (strain IAI1): pepQ, Xaa-Pro dipeptidase (B7M650; by sequence model)
- Escherichia coli O81 (strain ED1a): pepQ, Xaa-Pro dipeptidase (B7N2F3; by sequence model)
- Escherichia coli O9:H4 (strain HS): pepQ, Xaa-Pro dipeptidase (A8A6V2; by sequence model)
- Escherichia fergusonii (strain ATCC 35469 / DSM 13698 / CCUG 18766 / IAM 14443 / JCM 21226 / LMG 7866 / NBRC 102419 / NCTC 12128 / CDC 0568-73): pepQ, Xaa-Pro dipeptidase (B7LTY8; by sequence model)
- Glaesserella parasuis serovar 5 (strain SH0165) (Haemophilus parasuis): pepQ, Xaa-Pro dipeptidase (B8F8H3; by sequence model)
- Hahella chejuensis (strain KCTC 2396): pepQ, Xaa-Pro dipeptidase (Q2S6U2; by sequence model)
- Idiomarina loihiensis (strain ATCC BAA-735 / DSM 15497 / L2-TR): pepQ2, Xaa-Pro dipeptidase 2 (Q5QVP2; by sequence model); pepQ1, Xaa-Pro dipeptidase 1 (Q5QXH5; by sequence model)
- Klebsiella pneumoniae subsp. pneumoniae (strain ATCC 700721 / MGH 78578): pepQ, Xaa-Pro dipeptidase (A6TGM5; by sequence model)
- Klebsiella variicola (strain 342) (Klebsiella pneumoniae): pepQ, Xaa-Pro dipeptidase (B5XYG9; by sequence model)
- Lactobacillus delbrueckii subsp. bulgaricus: pepQ, Xaa-Pro dipeptidase (Q9S6S1)
- Lactobacillus delbrueckii subsp. lactis: pepQ, Xaa-Pro dipeptidase (P46545)
- Lactobacillus helveticus (Lactobacillus suntoryeus): pepQ, Xaa-Pro dipeptidase (O84913)
- Marinobacter nauticus (strain ATCC 700491 / DSM 11845 / VT8) (Marinobacter aquaeolei): pepQ, Xaa-Pro dipeptidase (A1TXT7; by sequence model)
- Mus musculus (Mouse): Pepd, Xaa-Pro dipeptidase (Q11136; by similarity)
- Pectobacterium atrosepticum (strain SCRI 1043 / ATCC BAA-672) (Erwinia carotovora subsp. atroseptica): pepQ, Xaa-Pro dipeptidase (Q6DAP4; by sequence model)
- Pectobacterium carotovorum subsp. carotovorum (strain PC1): pepQ, Xaa-Pro dipeptidase (C6DI64; by sequence model)
- Photorhabdus laumondii subsp. laumondii (strain DSM 15139 / CIP 105565 / TT01) (Photorhabdus luminescens subsp. laumondii): pepQ, Xaa-Pro dipeptidase (Q7MZ93; by sequence model)
- Pongo abelii (Sumatran orangutan) (Pongo pygmaeus abelii): PEPD, Xaa-Pro dipeptidase (Q5RFB3; by similarity)
- Proteus mirabilis (strain HI4320): pepQ, Xaa-Pro dipeptidase (B4EWE3; by sequence model)
- Pseudoalteromonas atlantica (strain T6c / ATCC BAA-1087): pepQ, Xaa-Pro dipeptidase (Q15ZF7; by sequence model)
- Pseudoalteromonas haloplanktis (Alteromonas haloplanktis): pepQ, Xaa-Pro dipeptidase (P77814)
- Pseudoalteromonas translucida (strain TAC 125): pepQ, Xaa-Pro dipeptidase (Q3IJ21; by sequence model)
- Pyrococcus furiosus (strain ATCC 43587 / DSM 3638 / JCM 8422 / Vc1): pepQ, Xaa-Pro dipeptidase (P81535)
- Pyrococcus horikoshii (strain ATCC 700860 / DSM 12428 / JCM 9974 / NBRC 100139 / OT-3): pepQ, Xaa-Pro dipeptidase (O58885)
- Rattus norvegicus (Rat): Pepd, Xaa-Pro dipeptidase (Q5I0D7; by similarity)
- Salmonella agona (strain SL483): pepQ, Xaa-Pro dipeptidase (B5EZW1; by sequence model)
- Salmonella arizonae (strain ATCC BAA-731 / CDC346-86 / RSK2980): pepQ, Xaa-Pro dipeptidase (A9MIX1; by sequence model)
- Salmonella choleraesuis (strain SC-B67): pepQ, Xaa-Pro dipeptidase (Q57HM5; by sequence model)
- Salmonella dublin (strain CT_02021853): pepQ, Xaa-Pro dipeptidase (B5FNX9; by sequence model)
- Salmonella enteritidis PT4 (strain P125109): pepQ, Xaa-Pro dipeptidase (B5QW86; by sequence model)
- Salmonella gallinarum (strain 287/91 / NCTC 13346): pepQ, Xaa-Pro dipeptidase (B5RFL5; by sequence model)
- Salmonella heidelberg (strain SL476): pepQ, Xaa-Pro dipeptidase (B4TBS6; by sequence model)
- Salmonella newport (strain SL254): pepQ, Xaa-Pro dipeptidase (B4SZ86; by sequence model)
- Salmonella paratyphi A (strain AKU_12601): pepQ, Xaa-Pro dipeptidase (B5BIZ1; by sequence model)
- Salmonella paratyphi A (strain ATCC 9150 / SARB42): pepQ, Xaa-Pro dipeptidase (Q5PKQ1; by sequence model)
- Salmonella paratyphi B (strain ATCC BAA-1250 / SPB7): pepQ, Xaa-Pro dipeptidase (A9MYB1; by sequence model)
- Salmonella paratyphi C (strain RKS4594): pepQ, Xaa-Pro dipeptidase (C0Q3F4; by sequence model)
- Salmonella schwarzengrund (strain CVM19633): pepQ, Xaa-Pro dipeptidase (B4TNZ2; by sequence model)
- Salmonella typhi: pepQ, Xaa-Pro dipeptidase (Q9L6L4; by sequence model)
- Salmonella typhimurium (strain LT2 / SGSC1412 / ATCC 700720): pepQ, Xaa-Pro dipeptidase (Q7CPD4; by sequence model)
- Serratia proteamaculans (strain 568): pepQ, Xaa-Pro dipeptidase (A8G8D3; by sequence model)
- Shewanella amazonensis (strain ATCC BAA-1098 / SB2B): pepQ, Xaa-Pro dipeptidase (A1S1I9; by sequence model)
- Shewanella baltica (strain OS155 / ATCC BAA-1091): pepQ, Xaa-Pro dipeptidase (A3CYJ5; by sequence model)
- Shewanella baltica (strain OS185): pepQ, Xaa-Pro dipeptidase (A6WHA1; by sequence model)
- Shewanella baltica (strain OS195): pepQ, Xaa-Pro dipeptidase (A9KU92; by sequence model)
- Shewanella baltica (strain OS223): pepQ, Xaa-Pro dipeptidase (B8E3R4; by sequence model)
- Shewanella denitrificans (strain OS217 / ATCC BAA-1090 / DSM 15013): pepQ, Xaa-Pro dipeptidase (Q12TB3; by sequence model)
- Shewanella frigidimarina (strain NCIMB 400): pepQ, Xaa-Pro dipeptidase (Q08A38; by sequence model)
- Shewanella halifaxensis (strain HAW-EB4): pepQ, Xaa-Pro dipeptidase (B0TLC0; by sequence model)
- Shewanella loihica (strain ATCC BAA-1088 / PV-4): pepQ, Xaa-Pro dipeptidase (A3Q8U5; by sequence model)
- Shewanella oneidensis (strain ATCC 700550 / JCM 31522 / CIP 106686 / LMG 19005 / NCIMB 14063 / MR-1): pepQ, Xaa-Pro dipeptidase (Q8EKR8; by sequence model)
- Shewanella pealeana (strain ATCC 700345 / ANG-SQ1): pepQ, Xaa-Pro dipeptidase (A8GYG1; by sequence model)
- Shewanella piezotolerans (strain WP3 / JCM 13877): pepQ, Xaa-Pro dipeptidase (B8CHA2; by sequence model)
- Shewanella putrefaciens (strain CN-32 / ATCC BAA-453): pepQ, Xaa-Pro dipeptidase (A4Y1B7; by sequence model)
- Shewanella sediminis (strain HAW-EB3): pepQ, Xaa-Pro dipeptidase (A8FP64; by sequence model)
- Shewanella sp. (strain ANA-3): pepQ, Xaa-Pro dipeptidase (A0KR51; by sequence model)
- Shewanella sp. (strain MR-4): pepQ, Xaa-Pro dipeptidase (Q0HPB6; by sequence model)
- Shewanella sp. (strain MR-7): pepQ, Xaa-Pro dipeptidase (Q0I0T2; by sequence model)
- Shewanella sp. (strain W3-18-1): pepQ, Xaa-Pro dipeptidase (A1RDW7; by sequence model)
- Shewanella woodyi (strain ATCC 51908 / MS32): pepQ, Xaa-Pro dipeptidase (B1KCZ4; by sequence model)
- Shigella boydii serotype 18 (strain CDC 3083-94 / BS512): pepQ, Xaa-Pro dipeptidase (B2TVJ6; by sequence model)
- Shigella boydii serotype 4 (strain Sb227): pepQ, Xaa-Pro dipeptidase (Q31UE2; by sequence model)
- Shigella dysenteriae serotype 1 (strain Sd197): pepQ, Xaa-Pro dipeptidase (Q32A22; by sequence model)
- Shigella flexneri: pepQ, Xaa-Pro dipeptidase (Q83PG0; by sequence model)
- Shigella flexneri serotype 5b (strain 8401): pepQ, Xaa-Pro dipeptidase (Q0SZ37; by sequence model)
- Shigella sonnei (strain Ss046): pepQ, Xaa-Pro dipeptidase (Q3YVC0; by sequence model)
- Sodalis glossinidius (strain morsitans): pepQ, Xaa-Pro dipeptidase (Q2NWT2; by sequence model)
- Stenotrophomonas maltophilia (strain K279a): pepQ, Xaa-Pro dipeptidase (B2FT23; by sequence model)
- Stenotrophomonas maltophilia (strain R551-3): pepQ, Xaa-Pro dipeptidase (B4SI11; by sequence model)
- Xanthomonas campestris pv. campestris (strain 8004): pepQ, Xaa-Pro dipeptidase (Q4UY33; by sequence model)
- Xanthomonas campestris pv. campestris (strain ATCC 33913 / DSM 3586 / NCPPB 528 / LMG 568 / P 25): pepQ, Xaa-Pro dipeptidase (Q8P5S9; by sequence model)
- Xanthomonas campestris pv. campestris (strain B100): pepQ, Xaa-Pro dipeptidase (B0RP90; by sequence model)
- Xanthomonas citri pv. citri (strain 306): pepQ, Xaa-Pro dipeptidase (Q8PH57; by sequence model)
- Xanthomonas euvesicatoria pv. vesicatoria (strain 85-10) (Xanthomonas campestris pv. vesicatoria): pepQ, Xaa-Pro dipeptidase (Q3BPR2; by sequence model)
- Xanthomonas oryzae pv. oryzae (strain KACC10331 / KXO85): pepQ, Xaa-Pro dipeptidase (Q5H3T0; by sequence model)
- Xanthomonas oryzae pv. oryzae (strain MAFF 311018): pepQ, Xaa-Pro dipeptidase (Q2P6N8; by sequence model)
- Yersinia enterocolitica serotype O:8 / biotype 1B (strain NCTC 13174 / 8081): pepQ, Xaa-Pro dipeptidase (A1JIG5; by sequence model)
- Yersinia pestis: pepQ, Xaa-Pro dipeptidase (Q0WAP4; by sequence model)
- Yersinia pestis (strain Pestoides F): pepQ, Xaa-Pro dipeptidase (A4TR26; by sequence model)
- Yersinia pestis bv. Antiqua (strain Angola): pepQ, Xaa-Pro dipeptidase (A9R755; by sequence model)
- Yersinia pestis bv. Antiqua (strain Antiqua): pepQ, Xaa-Pro dipeptidase (Q1C2C5; by sequence model)
- Yersinia pestis bv. Antiqua (strain Nepal516): pepQ, Xaa-Pro dipeptidase (Q1CN98; by sequence model)
- Yersinia pseudotuberculosis serotype I (strain IP32953): pepQ, Xaa-Pro dipeptidase (Q66FR7; by sequence model)
- Yersinia pseudotuberculosis serotype IB (strain PB1/+): pepQ, Xaa-Pro dipeptidase (B2K0Z7; by sequence model)
- Yersinia pseudotuberculosis serotype O:1b (strain IP 31758): pepQ, Xaa-Pro dipeptidase (A7FDF3; by sequence model)
- Yersinia pseudotuberculosis serotype O:3 (strain YPIII): pepQ, Xaa-Pro dipeptidase (B1JP62; by sequence model)

Literature: PMID:15313226, PMID:25354344, PMID:17081196, PMID:6853481
